A pathway in Homo sapiens.

Steps of the pathway:
- [Embryonic development] -> [Puberty]
- [Puberty] -> [Pregnancy and lactation]
- [Pregnancy and lactation] -> [Involution]
- CHI3L1 -> MMP9 (PMID 21991364)
- CHI3L1 -| CDH1 (PMID 21991364)
- STAT5 -> SOCS3 (PMID 16231422)
- SOCS3 -> IL6ST (PMID 16231422)
- IL6ST -> STAT3 (PMID 16231422)
- STAT3 -> MYC (dashed line; PMID 17377501)
- MYC -> TP53 (PMID 17377501)
- MYC -> BAX (PMID 17377501)
- MYC -> E2F1 (PMID 17377501)

Gene products (10): CHI3L1, SOCS3, MYC, MMP9, E2F1, STAT3, TP53, BAX, CDH1, IL6ST

Pathway name: Mammary gland development: involution - stage 4 of 4
Homo sapiens pathway, WikiPathways WP2815
Classified as: milk secreting cell; regulatory pathway

After pregnancy and lactation, the mammary gland undergoes a tissue remodeling process, known as involution. This process is characterized by the alveoli degeneration through apoptosis.
CHI3L1 inhibits mammary epithelial cell differentiation and polarization in the presence of lactogenic hormones, such as prolactin, hydrocortisone and insulin. CHI3L1 suppress CDH1 and increases MMP9 and this is an important process for involution 1.
In the SOCS3-STAT3 signaling pathway, STAT5 induces SOCS3, which binds to its receptor, IL6ST. Then, IL6ST activates STAT3 2. SOCS3/STAT3 signaling pathway is associated with MYC and, thereafter, with MYC target genes such as TP53, BAX and E2F1. Changes in the SOCS3/STAT3 signaling pathway affect MYC. As SOCS3 has an anti-apoptotic function and MYC an apoptotic function, SOCS3 is considered an important regulator of involution 3.

Linked pathways: Puberty; Involution; Pregnancy and lactation; Embryonic development
Diagram labels: Mammary gland development pathway; SOCS3-STAT3 signaling pathway
References:
- Sutherland KD et al. (2007) Knocking off SOCS genes in the mammary gland. Cell Cycle. PMID 17377501
- Scully S et al. (2011) Inhibitory activity of YKL-40 in mammary epithelial cell differentiation and polarization induced by lactogenic hormones: a role in mammary tissue involution. PLoS One. PMID 21991364
- Hennighausen L et al. (2005) Information networks in the mammary gland. Nat Rev Mol Cell Biol. PMID 16231422